Source: MetaCyc pathway diagram

Processes:
1. coenzyme A + an O-long-chain-acyl-L-carnitine <=> a long-chain acyl-CoA + L-carnitine
   catalysed by: carnitine O-palmitoyltransferase 1, muscle isoform; CPT1-L [mitochondrial outer membrane] (inhibited by malonyl-CoA [mitochondrial outer membrane]); CPT II [mitochondrion]; CPT II; CPT I; CPT IC
2. palmitoyl-CoA + L-carnitine => O-palmitoyl-L-carnitine + coenzyme A
   catalysed by: CPT I; CPT II [mitochondrion]; carnitine O-palmitoyltransferase 1, muscle isoform; CPT IC
3. L-carnitine [mitochondrial matrix] + an O-acyl-L-carnitine [mitochondrial intermembrane space] => an O-acyl-L-carnitine [mitochondrial matrix] + L-carnitine [mitochondrial intermembrane space]
   catalysed by: CAC [mitochondrion]; CAC [mitochondrial inner membrane] (inhibited by N-ethylmaleimide [mitochondrial inner membrane], p-hydroxymercuribenzoate [mitochondrial inner membrane], lauryl sulfobetaine [mitochondrial inner membrane])

Pathway name: mitochondrial L-carnitine shuttle

Identifier: PWY-6111
